phoxim
Chrysemys picta, Comparative Toxicogenomics Database, MeSH C003135

Interactions in context:
- phoxim binds to and results in increased activity of ESR1 protein (PMID 33049310)
